CellML model, repository biosimulations/biosimulations-physiome: Guyton Model: stress_relaxation

Publication: PMID 4334846

This is a CellML 1.1 version of the Stress Relaxation Module of the Guyton Circulation model. To run, click on "Solve using OpenCell" and all dependent files and components will be imported. To run offline, please download all files from the workspace into the same directory and open "stress_parent.cellml" in OpenCell.
This CellML model has been validated. Due to the differences between procedural code (in this case C-code) and declarative languages (CellML), some aspects of the original model were not able to be encapsulated by the CellML model (such as the damping of variables). This may affect the transient behaviour of the model, however the steady-state behaviour would remain the same. The equations in this file and the steady-state output from the model conform to the results from the MODSIM program.
Arthur Guyton (1919-2003) was an American physiologist who became famous for his 1950s experiments in which he studied the physiology of cardiac output and its relationship with the peripheral circulation. The results of these experiments challenged the conventional wisdom that it was the heart itself that controlled cardiac output. Instead Guyton demonstrated that it was the need of the body tissues for oxygen which was the real regulator of cardiac output. The "Guyton Curves" describe the relationship between right atrial pressures and cardiac output, and they form a foundation for understanding the physiology of circulation.
The Guyton model of fluid, electrolyte, and circulatory regulation is an extensive mathematical model of human circulatory physiology, capable of simulating a variety of experimental conditions, and contains a number of linked subsystems relating to circulation and its neuroendocrine control.
This is a CellML translation of the Guyton model of the regulation of the circulatory system. The complete model consists of separate modules each of which characterise a separate physiological subsystems. The Circulation Dynamics is the primary system, to which other modules/blocks are connected. The other modules characterise the dynamics of the kidney, electrolytes and cell water, thirst and drinking, hormone regulation, autonomic regulation, cardiovascular system etc, and these feedback on the central circulation model. The CellML code in these modules is based on the C code from the programme C-MODSIM created by Dr Jean-Pierre Montani.
This particular CellML model describes the effect of stress relaxation on basic venous volume (V0). This model calculates the effect over a period of time caused by excess volume (or too little volume) in the venous tree to cause changes in the volume holding capacity of the venous tree when it is fully filled with blood but at zero pressure. In this model, there are two separate parallel stress relaxations of the veins. One of these has a short time constant (SRK) and the other has a long time constant (SRK2).
There are several publications referring to the Guyton model. One of these papers is cited below:
Circulation: Overall Regulation, A.C. Guyton, T.G. Coleman, and H.J. Granger, 1972, Annual Review of Physiology , 34, 13-44. PubMed ID: 4334846

Component input_values
  values: VVE = 0.743224 litre